MNXR203537: reaction in the MetaNetX namespace

Reaction: reduced [NADPH--hemoprotein reductase] + (E)-4-coumaric acid methyl ester + O2 = oxidized [NADPH--hemoprotein reductase] + methyl (E)-caffeate + H2O
Not balanced or not checked.
Compounds:
- reduced [NADPH--hemoprotein reductase] (MNXM1090405; rheaG:11964)
- (E)-4-coumaric acid methyl ester (MNXM1106863; chebi:194094), C10H10O3, charge 0, SMILES COC(=O)/C=C/C1=CC=C(O)C=C1
- O2 (MNXM735438; chebi:15379), O2, charge 0, SMILES O=O
- oxidized [NADPH--hemoprotein reductase] (MNXM1090406; rheaG:11965)
- methyl (E)-caffeate (MNXM61748; chebi:6856), C10H10O4, charge 0, SMILES COC(=O)/C=C/C1=CC=C(O)C(O)=C1
- H2O (WATER; mnx:WATER), H2O, charge 0, SMILES [H]O[H]

The same reaction in each source database:
- Rhea 82267: (E)-4-coumaric acid methyl ester + reduced [NADPH--hemoprotein reductase] + O2 = methyl (E)-caffeate + oxidized [NADPH--hemoprotein reductase] + H2O + H(+)
